4,4-dimethylcholesta-8,14,24-trienol
Homo sapiens, Comparative Toxicogenomics Database, MeSH C100324

Effects on cell and tissue processes:
- 4,4-dimethylcholesta-8,14,24-trienol promotes the reaction [Erlotinib Hydrochloride results in increased positive regulation of cell death], in Skin, Cell Line, Tumor (PMID 23125191)
- 4,4-dimethylcholesta-8,14,24-trienol promotes the reaction [Erlotinib Hydrochloride results in increased positive regulation of cell death], in Epithelial Cells, Cell Line, Tumor (PMID 23125191)
- 4,4-dimethylcholesta-8,14,24-trienol results in increased positive regulation of cell death, in Skin, Cell Line, Tumor (PMID 23125191)
- 4,4-dimethylcholesta-8,14,24-trienol results in increased positive regulation of cell death, in Epithelial Cells, Cell Line, Tumor (PMID 23125191)
- 4,4-dimethylcholesta-8,14,24-trienol results in increased positive regulation of cell death, in Lung, Cell Line, Tumor (PMID 23125191)
- 4,4-dimethylcholesta-8,14,24-trienol results in increased positive regulation of cell death, in Skin, Fibroblasts, Cell Line (PMID 23125191)
